protocatechuic acid
Mus musculus, Comparative Toxicogenomics Database, MeSH C009091

Protocatechuic acid results in increased expression of mRNA:
- Gpx1, Gsr, Sod2 (PMID 33497687)

Protocatechuic acid results in increased activity of protein:
- Cs (PMID 31306686)
- Gsr (PMID 33497687)

Interactions in context:
- protocatechuic acid inhibits the reaction [sodium arsenite results in decreased activity of ACHE protein] (PMID 33497687)
- protocatechuic acid inhibits the reaction [Galactose results in increased expression of AKR1B1 mRNA] (PMID 22687555)
- protocatechuic acid inhibits the reaction [sodium arsenite results in increased expression of BAX mRNA] (PMID 33497687)
- protocatechuic acid inhibits the reaction [sodium arsenite results in increased expression of BAX protein] (PMID 33497687)
- protocatechuic acid inhibits the reaction [sodium arsenite results in decreased expression of BCL2 mRNA] (PMID 33497687)
- protocatechuic acid inhibits the reaction [sodium arsenite results in decreased expression of BCL2 protein] (PMID 33497687)
- protocatechuic acid inhibits the reaction [sodium arsenite results in decreased expression of BDNF protein] (PMID 33497687)
- protocatechuic acid inhibits the reaction [sodium arsenite results in increased activity of CASP3 protein] (PMID 33497687)
- protocatechuic acid inhibits the reaction [sodium arsenite results in increased expression of CASP3 mRNA] (PMID 33497687)
- protocatechuic acid inhibits the reaction [Lipopolysaccharides results in decreased expression of CAT protein] (PMID 36807594)
- protocatechuic acid inhibits the reaction [sodium arsenite results in decreased activity of CAT protein] (PMID 33497687)
- protocatechuic acid inhibits the reaction [sodium arsenite results in decreased expression of CAT mRNA] (PMID 33497687)
- protocatechuic acid inhibits the reaction [Lipopolysaccharides results in increased secretion of CCL2 protein] (PMID 31306686)
- protocatechuic acid inhibits the reaction [Galactose results in decreased expression of and results in decreased activity of GLO1 protein] (PMID 22687555)
- protocatechuic acid inhibits the reaction [sodium arsenite results in decreased expression of GPX1 mRNA] (PMID 33497687)
- protocatechuic acid inhibits the reaction [sodium arsenite results in decreased activity of GSR protein] (PMID 33497687)
- protocatechuic acid inhibits the reaction [sodium arsenite results in decreased expression of GSR mRNA] (PMID 33497687)
- protocatechuic acid inhibits the reaction [Lipopolysaccharides results in increased expression of IKBKB protein] (PMID 36807594)
- protocatechuic acid inhibits the reaction [Galactose results in increased secretion of IL1B protein] (PMID 22687555)
- protocatechuic acid inhibits the reaction [sodium arsenite results in increased expression of IL1B mRNA] (PMID 33497687)
- protocatechuic acid inhibits the reaction [sodium arsenite results in increased expression of IL1B protein] (PMID 33497687)
- protocatechuic acid inhibits the reaction [Galactose results in increased secretion of IL6 protein] (PMID 22687555)
- protocatechuic acid inhibits the reaction [Lipopolysaccharides results in increased expression of MAPK1 protein] (PMID 36807594)
- protocatechuic acid inhibits the reaction [Lipopolysaccharides results in increased expression of MAPK3 protein] (PMID 36807594)
- protocatechuic acid inhibits the reaction [Lipopolysaccharides results in decreased expression of NFE2L2 mRNA] (PMID 36807594)
- protocatechuic acid inhibits the reaction [Tetradecanoylphorbol Acetate results in increased phosphorylation of and results in increased activity of NFKBIB protein] (PMID 20026373)
- protocatechuic acid inhibits the reaction [Lipopolysaccharides results in increased expression of NOS2 protein] (PMID 31306686)
- protocatechuic acid inhibits the reaction [sodium arsenite results in increased expression of NOS2 mRNA] (PMID 33497687)
- protocatechuic acid inhibits the reaction [Tetradecanoylphorbol Acetate results in increased expression of NOS2 protein] (PMID 20026373)
- protocatechuic acid inhibits the reaction [[Tetradecanoylphorbol Acetate results in increased expression of NOS2 protein] which results in increased abundance of Nitrites] (PMID 20026373)
- protocatechuic acid inhibits the reaction [Lipopolysaccharides results in decreased expression of NQO1 mRNA] (PMID 36807594)
- protocatechuic acid inhibits the reaction [Galactose results in increased expression of PTGS2 mRNA] (PMID 22687555)
- protocatechuic acid inhibits the reaction [Galactose results in increased expression of PTGS2 protein] (PMID 22687555)
- protocatechuic acid inhibits the reaction [Lipopolysaccharides results in decreased expression of PTGS2 protein] (PMID 36807594)
- protocatechuic acid inhibits the reaction [Lipopolysaccharides results in increased expression of PTGS2 protein] (PMID 31306686)
- protocatechuic acid inhibits the reaction [Tetradecanoylphorbol Acetate results in increased activity of and results in increased expression of PTGS2 protein] (PMID 20026373)
- protocatechuic acid inhibits the reaction [Galactose results in increased expression of and results in increased activity of RELA protein] (PMID 22687555)
- protocatechuic acid inhibits the reaction [Galactose results in increased expression of RELA mRNA] (PMID 22687555)
- protocatechuic acid inhibits the reaction [Galactose results in increased expression of RELA protein] (PMID 22687555)
- protocatechuic acid inhibits the reaction [Tetradecanoylphorbol Acetate results in increased activity of RELA protein] (PMID 20026373)
- protocatechuic acid inhibits the reaction [sodium arsenite results in decreased expression of SOD2 mRNA] (PMID 33497687)
- protocatechuic acid inhibits the reaction [Lipopolysaccharides results in increased expression of TLR4 protein] (PMID 36807594)
- protocatechuic acid inhibits the reaction [Galactose results in increased secretion of TNF protein] (PMID 22687555)
- protocatechuic acid inhibits the reaction [Lipopolysaccharides results in increased secretion of TNF protein] (PMID 31306686)
- protocatechuic acid inhibits the reaction [sodium arsenite results in increased expression of TNF mRNA] (PMID 33497687)
- protocatechuic acid inhibits the reaction [sodium arsenite results in increased expression of TNF protein] (PMID 33497687)

Effects on cell and tissue processes:
- protocatechuic acid results in increased ATP biosynthetic process, in 3T3-L1 Cells, Adipocytes (PMID 31306686)
- protocatechuic acid inhibits the reaction [[Lipopolysaccharides affects creatinine metabolic process] which results in increased abundance of Creatinine], in Kidney (PMID 36807594)
- protocatechuic acid inhibits the reaction [[Lipopolysaccharides results in increased detection of oxidative stress] which results in increased abundance of Nitric Oxide], in Kidney (PMID 36807594)
- protocatechuic acid affects glutathione metabolic process, in Cerebral Cortex (PMID 33497687)
- [protocatechuic acid affects glutathione metabolic process] which results in increased abundance of Glutathione, in Cerebral Cortex (PMID 33497687)
- protocatechuic acid inhibits the reaction [[sodium arsenite affects glutathione metabolic process] which results in decreased abundance of Glutathione], in Cerebral Cortex (PMID 33497687)
- protocatechuic acid inhibits the reaction [[sodium arsenite affects glutathione metabolic process] which results in increased abundance of Glutathione Disulfide], in Cerebral Cortex (PMID 33497687)
- protocatechuic acid inhibits the reaction [sodium arsenite results in decreased glutathione peroxidase activity], in Brain (PMID 33497687)
- protocatechuic acid results in increased glutathione peroxidase activity, in Brain (PMID 33497687)
- protocatechuic acid affects glycerol transmembrane transport, in 3T3-L1 Cells, Adipocytes (PMID 31306686)
- [protocatechuic acid affects glycerol transmembrane transport] which results in increased export of Glycerol, in 3T3-L1 Cells, Adipocytes (PMID 31306686)
- protocatechuic acid inhibits the reaction [Lipopolysaccharides results in increased leukocyte migration involved in inflammatory response], in Kidney (PMID 36807594)
- protocatechuic acid results in increased lipase activity, in 3T3-L1 Cells, Adipocytes (PMID 31306686)
- protocatechuic acid results in decreased lipid biosynthetic process, in 3T3-L1 Cells, Adipocytes (PMID 31306686)
- protocatechuic acid inhibits the reaction [[sodium arsenite affects lipid catabolic process] which results in increased abundance of Malondialdehyde], in Cerebral Cortex (PMID 33497687)
- protocatechuic acid results in increased negative regulation of fat cell differentiation, in 3T3-L1 Cells (PMID 26901177)
- protocatechuic acid inhibits the reaction [[sodium arsenite affects nitric oxide metabolic process] which results in increased abundance of Nitric Oxide], in Cerebral Cortex (PMID 33497687)
- protocatechuic acid inhibits the reaction [[Lipopolysaccharides results in increased prostaglandin biosynthetic process] which results in increased abundance of Dinoprostone], in RAW 264.7 Cells, Macrophages (PMID 31306686)
- protocatechuic acid inhibits the reaction [Hydrogen Peroxide results in increased reactive oxygen species biosynthetic process], in RAW 264.7 Cells, Macrophages, Intracellular Space (PMID 31306686)
- protocatechuic acid inhibits the reaction [Lipopolysaccharides results in increased reactive oxygen species biosynthetic process], in RAW 264.7 Cells, Macrophages, Intracellular Space (PMID 31306686)
- protocatechuic acid inhibits the reaction [sodium arsenite results in decreased superoxide dismutase activity], in Brain (PMID 33497687)
- protocatechuic acid results in decreased triglyceride biosynthetic process, in 3T3-L1 Cells, Adipocytes (PMID 31306686)
- protocatechuic acid inhibits the reaction [[Lipopolysaccharides affects urea metabolic process] which results in increased abundance of Urea], in Kidney (PMID 36807594)
